# Cilazapril (INN)
KEGG drug D07699
Also called: Inhibace (TN)

Properties
  Formula: C22H31N3O5
  Exact mass: 417.2264
  Mol weight: 417.50

Efficacy
  Antihypertensive, Angiotensin-converting enzyme inhibitor

Targets
  ACE (CD143)

Pathways of the targets
  Renin-angiotensin system (hsa04614)

Class
  Cardiovascular agent
  DG01925  Renin-angiotensin system inhibitor
  DG01501  Angiotensin-converting enzyme inhibitor
  DG03231  Antihypertensive
  DG01501  Angiotensin-converting enzyme inhibitor

Classification
  Anatomical Therapeutic Chemical (ATC) classification > C CARDIOVASCULAR SYSTEM > C09 AGENTS ACTING ON THE RENIN-ANGIOTENSIN SYSTEM > C09A ACE INHIBITORS, PLAIN > C09AA ACE inhibitors, plain > C09AA08 Cilazapril
  Drug groups > Cardiovascular agent > DG01925  Renin-angiotensin system inhibitor > DG01501  Angiotensin-converting enzyme inhibitor > DG00340  Cilazapril
  Drug groups > Cardiovascular agent > DG03231  Antihypertensive > DG01501  Angiotensin-converting enzyme inhibitor > DG00340  Cilazapril
  Target-based classification of drugs > Peptidases and inhibitors > Metallo peptidases > Family M2 > ACE (CD143)
  Prodrugs [br08324.html]

Comment
  Active form of prodrug: Cilazaprilat
  ATC code: C09AA08
  Chemical structure group: DG00340

Cross-references
  CAS: 88768-40-5
  PubChem: 51091998
  ChEBI: 3698
  LigandBox: D07699
  J-GLOBAL: J33.155D
